Caption: Expression profile of calycosin biosynthetic genes based on RNA-Seq and related biosynthetic pathway. The accompanying heatmap represents the FPKM values of genes encoding pathway enzymes across different light treatments. Color gradients indicate relative expression levels from low (blue) to high (red)
Paper: Red light-driven enhancement of calycosin biosynthesis in Astragalus membranaceus via functional characterization of AmI3’H. Ji Won Seo, et al. Sci Rep. 2026;16(NA). PMC12820219, F3
Pathway figure: Expression profile of calycosin biosynthetic genes based on RNA-Seq and related biosynthetic pathway
